Swainston2016 - Reconstruction of human metabolic network (Recon 2.2) (BioModels MODEL1603150001): D-alanine metabolism
Organism: Homo sapiens
3 reactions and 3 genes.

- D-alanine [cytoplasm] → D-alanine [peroxisome]. D-Alanine transport to perixosome, no gene assigned.
- dioxygen + H2O + D-alanine → hydrogen peroxide + pyruvate + ammonium in the peroxisome. D-Alanine Oxidase (x) (EC 1.4.3.3), encoded by DAO [HGNC:2671]. PMID 9153402.
- H+ [cytoplasm] + pyruvate [cytoplasm] ⇌ H+ [peroxisome] + pyruvate [peroxisome]. pyruvate peroxisomal transport via proton symport, encoded by SLC16A1 [HGNC:10922] or SLC16A7 [HGNC:10928]. PMID 12705896, 12739169, 9786900.